HPr (cpd16155) in ModelSEED biochemistry

Formed in:
- BglP-EIIA + HPr-His15-phosphate <=> BglP-EIIA-phosphate + HPr (rxn11072)
- HPr-His15-phosphate + FruA-EIIA <=> HPr + FruA-EIIA-phosphate (rxn11094)
- Phosphate + HPr-Ser46-phosphate <=> PPi + HPr (rxn11109)
- HPr-His15-phosphate + Lev-EIIA <=> HPr + Lev-EIIA-phosphate (rxn11120)
- HPr-His15-phosphate + Lic-EIIA <=> HPr + Lic-EIIA-phosphate (rxn11125)
- HPr-His15-phosphate + Man-EIIA <=> HPr + Man-EIIA-phosphate (rxn11141)
- HPr-His15-phosphate + Mani-EIIA <=> HPr + Mani-EIIA-phosphate (rxn11145)
- HPr-His15-phosphate + PtsG-EIIA <=> HPr + PtsG-EIIA-phosphate (rxn11168)
- HPr-His15-phosphate + YpqE-EIIA <=> HPr + YpqE-EIIA-phosphate (rxn11192)
Consumed in:
- ATP + HPr <=> ADP + HPr-Ser46-phosphate (rxn11108)
- HPr + phosphate-EI <=> HPr-His15-phosphate + EI (rxn11164)